beta-glucan degradation locus of uncultured bacterium (PUL0333)
============================================================

Experimentally studied polysaccharide utilization locus (dbCAN-PUL).
Substrate: beta-glucan
Direction: degradation
Organism: uncultured bacterium
Genome: LT674123, 51-34440
Loci: SIP56266.1-SIP56287.1
Evidence: fosmid library screen, enzyme activity assay, thin layer chromatography
PMID: 28091525
CAZyme families: GH30,GH31_3,GH9
Paper: A fibrolytic potential in the human ileum mucosal microbiota revealed by functional metagenomic. 28091525, Sci Rep. 2017 Jan 16;7:40248. doi: 10.1038/srep40248.

The digestion of dietary fibers is a major function of the human intestinal microbiota. So far this function has been attributed to the microorganisms inhabiting the colon, and many studies have focused on this distal part of the gastrointestinal tract using easily accessible fecal material. However, microbial fermentations, supported by the presence of short-chain fatty acids, are suspected to occur in the upper small intestine, particularly in the ileum. Using a fosmid library from the human ileal mucosa, we screened 20,000 clones for their activities against carboxymethylcellulose and xylans chosen as models of the major plant cell wall (PCW) polysaccharides from dietary fibres. Eleven positive clones revealed a broad range of CAZyme encoding genes from Bacteroides and Clostridiales species, as well as Polysaccharide Utilization Loci (PULs). The functional glycoside hydrolase genes were identified, and oligosaccharide break-down products examined from different polysaccharides including mixed-linkage beta-glucans. CAZymes and PULs were also examined for their prevalence in human gut microbiome. Several clusters of genes of low prevalence in fecal microbiome suggested they belong to unidentified strains rather specifically established upstream the colon, in the ileum. Thus, the ileal mucosa-associated microbiota encompasses the enzymatic potential for PCW polysaccharide degradation in the small intestine.

Genes in order:

SIP56266.1, 52-471 (+): Ribonuclease R
SIP56267.1, 706-1113 (+): Pyridoxamine 5'-phosphate oxidase
SIP56268.1, 1177-2124 (-): signal transduction protein, PALP
SIP56269.1, 2344-3243 (+): Serine acetyltransferase
SIP56270.1, 3385-4884 (+): Ribosomal RNA large subunit methyltransferase K/L
SIP56271.1, 4893-7130 (+): Prolyl tripeptidyl peptidase precursor
SIP56272.1, 7305-8579 (+): Phosphoribosylamine--glycine ligase
SIP56273.1, 8580-9575 (+): hypothetical protein
SIP56274.1, 9560-10039 (+): transporter, TC 9.B.27.3.1
SIP56275.1, 10202-10882 (+): tRNA 5-methylaminomethyl-2-thiouridine biosynthesis bifunctional protein MnmC
SIP56276.1, 10973-11875 (+): High-affinity zinc uptake system binding-protein ZnuA precursor
SIP56277.1, 11910-12719 (+): transporter, TC 3.A.1.15.15
SIP56278.1, 12802-14691 (-): hypothetical protein
SIP56279.1, 14681-17209 (-): CAZyme, GH9
SIP56280.1, 17215-18450 (-): Cellobiose 2-epimerase
SIP56281.1, 18618-20306 (-): SusD family protein
SIP56282.1, 20338-23553 (-): transporter, TC 1.B.14.6.1
SIP56283.1, 23596-25971 (-): CAZyme, GH31_3
SIP56284.1, 26232-30152 (+): transcription factor, HTH_AraC,HTH_AraC,DBD-SUPERFAMILY + 0036286,DBD-SUPERFAMILY + 0035607
SIP56285.1, 30158-31888 (-): CAZyme, GH9
SIP56286.1, 31913-33814 (-): CAZyme, GH30
SIP56287.1, 33811-34440 (-): Cellobiose 2-epimerase